Pathway figure: Grade-dependent Proteomics Characterization of Kidney Cancer
Paper: Grade-dependent Proteomics Characterization of Kidney Cancer. Bertrand Perroud, et al. Mol Cell Proteomics. 2009 May;8(5):971-985. PMC2689781, F ig . 7
Possible Homo sapiens genes, matched automatically to the figure's text: GPI, FBP1, PFKP, ALDOA, ALDOB, ALDOC, ENO1, ENO2, PCK2, SUCLG2, DLD, ADH1C

Caption: The glycolysis pathway is altered in a grade-specific manner. As representative of grade-specific proteomics data, elements of the glycolysis pathway are shown as a function of tumor grade. Colors indicate significantly (p < 0.05) higher (red) or lower (green) in RCC versus normal. Histograms of grade-specific changes are shown adjacent to significantly altered proteins. PGAM, phosphoglycerate mutase; GPI, glucose-phosphate isomerase; GAPDH, glyceraldehyde-3-phosphate dehydrogenase; P, phosphate.
